Target: BMP5
Organism: Homo sapiens
Identifier: P22003
Protein name: Bone morphogenetic protein 5

Regulation collected from pathway and interaction resources:
1. BMPR1A (Bone morphogenetic protein receptor type-1A) acts on BMP5 [CellCall, Cui2007, HPRD, PhosphoPoint, SPIKE, Wang; PMID 11580864, 16189514]
2. NOG (Noggin) inhibits BMP5 [CellChatDB-cofactors, HPRD, KEGG-MEDICUS, Wang; PMID 11580864]
3. Signalling regulators without a cited paper, each inhibits BMP5: BMP3, LEFTY1, LEFTY2 [CellChatDB-cofactors]; CHRD [CellChatDB-cofactors, KEGG-MEDICUS, Wang]; GREM1, GREM2, NBL1 [CellChatDB-cofactors, KEGG-MEDICUS]
4. Signalling regulators without a cited paper, each activates BMP5: GLI1, GLI2, GLI3 [Wang]
5. NANOGP8 (Homeobox protein NANOGP8) represses transcription of BMP5 [SIGNOR; PMID 23839044]

Intercellular roles and location: ecm, extracellular, intracellular, ligand, secreted